Dnah9 (MGI:MGI:1289279)
GO-CAM causal activity model. Organism: Mus musculus.

Annotated activities:
- Dnah9 acts causally upstream of or within cerebrospinal fluid circulation (occurs in ependymal cell; occurs in brain ventricle; occurs in 9+2 motile cilium) [mutant phenotype: PMID 33347437]
- Dnah9 acts causally upstream of or within mucociliary clearance (occurs in 9+2 motile cilium; occurs in multiciliated epithelial cell; occurs in trachea epithelium) [mutant phenotype: PMID 33347437]
Other statements:
- Dnah9 (located in 9+2 motile cilium (part of ependymal cell; part of trachea epithelium)) [direct assay: PMID 23525783]
- Dnah9 (located in 9+2 motile cilium (part of multiciliated epithelial cell; part of trachea epithelium)) [direct assay: PMID 23525783]
- Dnah9 (located in axoneme) [sequence orthology: GO_REF:0000008]
- Dnah9 (located in distal portion of axoneme (part of trachea epithelium; part of multiciliated epithelial cell; part of 9+2 motile cilium)) [direct assay: PMID 33347437]